Organism: Mus musculus
Source: CORUM 5.0

Subunits:
Adcy8
Adrb2
Cacna1c
Cav3
Gnai1
Gnas
Ppp2r1a
Prkar2b

Complex: Caveolar macromolecular signaling complex, using anti-Cav-3